Regulon: FMN regulon
Species: Ralstonia eutropha JMP134
Database: RegPrecise 3
Biological process: Riboflavin biosynthesis
Effector: Flavin mononucleotide
Regulator family: RF00050
Regulog: FMN - Ralstonia
Regulator type: RNA regulatory element
Size: 1 genes in 1 operons
Method: comparative genomics reconstruction; positions are relative to the first gene's start codon

Regulated operons:
Operon ribB
  Element: TACGTCTTCAGGGCG... at -336 (score 100.1)
  ribB (Reut_B4029): 3,4-dihydroxy-2-butanone 4-phosphate synthase
